MNXR195538: 3-octaprenyl-4-hydroxybenzoate carboxy-lyase

Reaction: 2-all-trans-octaprenylphenol (MNXM1368726) + CO2 (MNXM13) = 4-hydroxy-3-(all-trans-octaprenyl)benzoate (MNXM1368760) + H(+) (MNXM1)
Mass and charge balanced.
EC numbers: 4.1.1.-; 4.1.1.98 (4-hydroxy-3-polyprenylbenzoate decarboxylase)

The same reaction in each source database:
- MetaCyc 3-OCTAPRENYL-4-OHBENZOATE-DECARBOX-RXN: H+ + 4-hydroxy-3-octaprenylbenzoate => 2-octaprenylphenol + CO2
- Rhea 27778: 4-hydroxy-3-(all-trans-octaprenyl)benzoate + H(+) = 2-all-trans-octaprenylphenol + CO2
- ModelSEED rxn03393 (3-octaprenyl-4-hydroxybenzoate carboxy-lyase; Octaprenyl-hydroxybenzoate decarboxylase; Octaprenyl-hydroxybenzoatedecarboxylase; R04986): H+ + 3-Octaprenyl-4-hydroxybenzoate = CO2 + 2-Octaprenylphenol
